DDX39B: innate immunity interactions
Curated in InnateDB. Organism: Homo sapiens.

- BMI1 interacts with DDX39B (physical association). coimmunoprecipitation, epithelial cell, prostate gland, PMID 24457600; affinity chromatography technology, PMID 24457600
- DDX39B interacts with ELAVL1 (physical association; DDX39B rna). anti bait coimmunoprecipitation, epithelial cell, cervical cancer cell line, PMID 19322201
- EED interacts with DDX39B (physical association). anti bait coimmunoprecipitation, epithelial cell, prostate gland, PMID 24457600; affinity chromatography technology, PMID 24457600
- RNF2 interacts with DDX39B (physical association). anti bait coimmunoprecipitation, epithelial cell, prostate gland, PMID 24457600; affinity chromatography technology, PMID 24457600
- SUZ12 interacts with DDX39B (physical association). anti bait coimmunoprecipitation, epithelial cell, prostate gland, PMID 24457600; affinity chromatography technology, PMID 24457600